dibenzothiophene
Danio rerio, Comparative Toxicogenomics Database, MeSH C016366

Dibenzothiophene results in decreased expression of mRNA:
- aagab, acaa1, acadl, acana, adipor1a, adipor1b, adkb, aglb, agxta, agxtb, amt, ankdd1b, ankrd1b, ankrd29, ankrd9, anp32e, aqp3a, arl3l1, ASB14, asph, aspn, atp1a1b, atp1b2b, atp2a1l, atp2b1b, atp8b5b, b4galnt1a, bbs7, bdnf, bfb, bhlhe23, birc2, birc5b, bzw2, c1qtnf5, calb2a, calb2b, calm1b, cand2, casp7, casq1b, cavin4b, ccl19b, ccl25b, ccni2, CD200R1L, cd9a, cdnf, cfd, chd5, ckmt2a, clic5b, clic5a, cnksr2b, cnot3b, cnrip1b, coq3, coq8b, cox7a2l, cpt1b, creld2, crhb, crp3, crx, cryaa, crybb2, CRYGB, crygm2a, crygm3, crygm5, crygmxl1, crygs1, csmd2, cspg5b, ctxn2, cyb5r2, cyp17a1, dapp1, dcun1d2a, ddah2, desi1a, dgat1a, dio1, dnajb6b, dnase1l1l, dph7, eef1a1b, egr2b, egr3, elovl2, elovl4b, elovl6, entpd3, etfa, etnppl, fabp4b, fads2, FAIM2, faimb, fbln5, fbp2, fgfbp2b, fhl2b, fkbp14, fkbp1ab, flvcr1, foxf1, fut9d, g0s2, gabra1, gabrb2a, gabrp, gadd45bb, gbgt1l3, gcdha, gda, gdf10a, gja1b, glcea, glsa, gmpr, gnao1b, gnat1, gnb3a, gnb5b, gng13b, gng8, gngt2a, gnrh3, got2a, gpat3, grin1b, gspt1, gtf2a1, guk1b, gyg1b, gys1, hacd1, hacd3, hadhaa, hadhb, hibadhb, hmgcs1, hmx1, homer1b, hoxc12a, hoxc12b, hpca, hsd17b10, hsd17b7 (PMID 23656968)
- hspa4l, hspb3, htra4, idh3b, idh3g, ift52, igfbp2a, illr1, itgb1b.2, itih3b.1, itsn2a, jagn1a, kcnip1b, kcnip3b, kcnj1a.2, kcnv2a, kera, klf11a, klf2a, krt1-19d, lhfpl3, lmo1, lrata, lrit2, lrrtm2, lss, lta4h, MAF, mansc1, map6a, mb, mbpa, mbpb, mdh1b, mest, mfge8a, mllt11, mlpha, mmp13a.1, mpx, zgc:91968, mrpl12, ms4a17a.16, msi2a, mstnb, mthfd1a, mybpc1, mybpha, myhb, myl2b, mylipb, myoz1a, myoz2a, ndufaf1, necap1, nefmb, neurod1, nfil3-6, nhlh2, nmrk2, npas4a, npy, nr2e3, nsdhl, ntmt1, nts, nudt9, oacyl, oaz2b, obsl1a, ocstamp, ogna, olfml3b, opn1mw2, or55e1, otx5, padi2, pcbp3, PCDH10, pcp4l1, pdia6, pdlim2, pfkma, pgls, pgm2, phb2b, phka1a, phkg1a, phkg1b, pir, pkhd1l1.1, pnp4b, pnpla3, postna, prkag3b, prom1b, prph, psmd4b, psmd5, psmd7, psmd8, ptgdsb.1, pth2, ptp4a2a, rab34b, rab3aa, rbp2b, rbp5, rbp7b, rccd1, rcvrn2, rcvrna, rdh8b, reep6, rem1, rgn, rgs11, rgs8, rhbg, ric8a, rnd1a, rnf182, rnpep, rps6ka4, rs1a, rtca, rtn2b, rxrga, s100b, sagb, samd13, samsn1a, sar1ab, sat1b, selenoe, selenop, selenou1b, sfrp1b, sfxn4, sgk3, sgpl1, sh3bgrl2, sh3gl2a, six6a, slc13a3, slc13a5a, slc16a12b, slc18a3b, slc24a5, slc25a3a (PMID 23656968)
- slc30a9, slc6a1a, slco2b1, smad3b, smpd1, soat2, sox14, sp5l, spam1, spon2b, sprn, stac3, stc2a, stk25a, stk25b, sult2st1, syn2a, syt5b, tafa1a, tectb, tgm2a, tigara, tlcd5b, tm6sf2b, tmed4, tmed9, tmem135, tmem244, tmem69, tmsb, tmx3a, tnfrsf9a, tnni1d, tnni2b.2, tnxbb, tpi1b, trim101, trim55a, trim66, ttn.1, TULP2, twf1b, txndc12, txndc5, tyrp1b, ubl7a, ubtd1a, ubtd2, uchl3, usp14, usp2a, vcanb, vegfd, vsx1, wfdc1, wipi2, YIPF7, zdhhc15b, zdhhc2, zfpm2b (PMID 23656968)

Dibenzothiophene results in increased expression of mRNA:
- aamp, abat, agt, aimp2, arf4b, arg2, arpp21, ascl1a, aspg, bcl6ab, bicc2, bmal2, btg4, c3a.1, C4A, c6.2, cad, calub, caska, cbsb, cebpb, cebpg, cfb, ch25h, cldn5b, clec14a, cmlc1, crhbp, cxcr4a, cyp1b1, cyp26c1, cyp2aa8, cyyr1, dbx1a, dcbld2, ddx21, dhcr7, dkk1b, dld, dpp4, dpysl4, duox, egf, egr2a, en1b, entpd2a.1, EPHA2, esm1, etv5b, eva1ab, evx1, FAT1, fbln2, fetub, flt4, fn1b, fosl2, foxa, fzd7a, gadd45ba, gart, gas1b, gata2a, gja2, gldc, gpr137, gpx3, grapa, grem2b, gtpbp4, h1-10, hagh, havcr1, her15.2, hes4, hhex, hoxa2b, hoxa4a, hoxb2a, hoxc1a, hoxc4a, hoxc6b, hspb8, hspb9, ier5, ifnphi1, igfbp1a, inhbaa, insm1a, iqgap2, irf1b, irf7, irf9, isca1, isg15, jam2a, kcnj1a.3, kif9, lcp1, limch1a, limk2, lratb.1, lrp11, mafba, marco, mcamb, metap1, mfap4.1, micall2a, mknk2b, mpeg1.1, mpp1, mpz, ms4a17a.4, msrb2, mst1, msx1a, mthfd1b, mvb12ba, myca, ncs1a, nemp2, nfybb, nkx2.7, nkx2-9, nop53, notch2, npc1, npr3, nr0b2a, nr2f6b, oc90, olig3, onecut1, ONECUT3, or30bt2, otop1, pax1a, pdlim5b, phgdh, plekhf1, plk2b, pmt, pno1, ppat, ppp1r3b, prl, prtga, psat1, pth1a (PMID 23656968)
- rabac1, rasd1, rcan3, rgs4, rnaset2, rps6kal, rrbp1b, rsl1d1, s100z, scarb1, selenoh, sesn2, sfrp5, sinhcafl, slc11a2, slc13a4, slc16a9b, slc1a3a, slc1a4, slc67a1, slc31a1, slc3a2a, slc52a3-1, slc5a8l, smox, socs3b, sox19a, sp6, spi1a, sst1.1, sst2, stc1l, stra6, tab1, tagln, tbx16, tcap, tgfbr1a, tgm2l, tktb, tmed1a, tmem38b, tmprss4a, tnfb, tom1, trib3, uck1, uprt, ucn1, ved, vegfaa, vgll2b, vox, vps9d1, vtg1, wfikkn1, wif1, wnt1, zmat4a (PMID 23656968)

Dibenzothiophene affects the expression of mRNA:
- dhrs13a.1, ggctb, gnai2b, hspb11, lft1, myog (PMID 23656968)
